MNXR173501: R06483

Reaction: 2-methylpropanoyl-CoA + 7 malonyl-CoA + 21 H(+) + 9 NADPH + 5 (R)-methylmalonyl-CoA = 12 CO2 + 9 NADP(+) + 6,8a-seco-6,8a-deoxy-5-oxoavermectin "1b" aglycone + 13 CoA + 6 H2O
Mass and charge balanced.
Compounds:
- 2-methylpropanoyl-CoA (MNXM1104531; chebi:57338), C25H38N7O17P3S, charge -4, SMILES CC(C)C(=O)SCCNC(=O)CCNC(=O)[C@H](O)C(C)(C)COP(=O)([O-])OP(=O)([O-])OC[C@H]1O[C@@H](N2C=NC3=C2N=CN=C3N)[C@H](O)[C@@H]1OP(=O)([O-])[O-]
- malonyl-CoA (MNXM1106093; chebi:57384), C24H33N7O19P3S, charge -5, SMILES CC(C)(COP(=O)([O-])OP(=O)([O-])OC[C@H]1O[C@@H](N2C=NC3=C2N=CN=C3N)[C@H](O)[C@@H]1OP(=O)([O-])[O-])[C@@H](O)C(=O)NCCC(=O)NCCSC(=O)CC(=O)[O-]
- H(+) (MNXM1; mnx:PROTON), H, charge 1, SMILES [H+]
- NADPH (MNXM738702; chebi:57783), C21H26N7O17P3, charge -4, SMILES NC(=O)C1=CN([C@@H]2O[C@H](COP(=O)([O-])OP(=O)([O-])OC[C@H]3O[C@@H](N4C=NC5=C4N=CN=C5N)[C@H](OP(=O)([O-])[O-])[C@@H]3O)[C@@H](O)[C@H]2O)C=CC1
- (R)-methylmalonyl-CoA (MNXM738783; chebi:57326), C25H35N7O19P3S, charge -5, SMILES C[C@H](C(=O)[O-])C(=O)SCCNC(=O)CCNC(=O)[C@H](O)C(C)(C)COP(=O)([O-])OP(=O)([O-])OC[C@H]1O[C@@H](N2C=NC3=C2N=CN=C3N)[C@H](O)[C@@H]1OP(=O)([O-])[O-]
- CO2 (MNXM13; chebi:16526), CO2, charge 0, SMILES O=C=O
- NADP(+) (MNXM5; chebi:58349), C21H25N7O17P3, charge -3, SMILES NC(=O)C1=CC=C[N+]([C@@H]2O[C@H](COP(=O)([O-])OP(=O)([O-])OC[C@H]3O[C@@H](N4C=NC5=C4N=CN=C5N)[C@H](OP(=O)([O-])[O-])[C@@H]3O)[C@@H](O)[C@H]2O)=C1
- 6,8a-seco-6,8a-deoxy-5-oxoavermectin "1b" aglycone (MNXM6944; chebi:138850), C33H46O7, charge 0, SMILES CC1=C[C@H]2C(=O)O[C@H]3C[C@@H](C/C=C(\C)[C@@H](O)[C@@H](C)/C=C/C=C(\C)[C@]2(O)CC1=O)O[C@@]1(C=C[C@H](C)[C@@H](C(C)C)O1)C3
- CoA (MNXM727276; chebi:57287), C21H32N7O16P3S, charge -4, SMILES CC(C)(COP(=O)([O-])OP(=O)([O-])OC[C@H]1O[C@@H](N2C=NC3=C2N=CN=C3N)[C@H](O)[C@@H]1OP(=O)([O-])[O-])[C@@H](O)C(=O)NCCC(=O)NCCS
- H2O (WATER; mnx:WATER), H2O, charge 0, SMILES [H]O[H]

The same reaction in each source database:
- ModelSEED rxn15629 (R06483): 9 NADPH + 21 H+ + 7 Malonyl-CoA + Isobutyryl-CoA + 5 L-methylmalonyl-CoA = 6 H2O + 9 NADP + 13 CoA + 12 CO2 + 6,8a-Seco-6,8a-deoxy-5-oxoavermectin ''1b'' aglycone
